MNXR164483: reaction in the MetaNetX namespace

Reaction: H(+) (MNXM1) + 2 a soluble [acyl-carrier protein] (MNXM740695) + pseudomonate B (MNXM819109) = a 9-hydroxynonanoyl-[acp] (MNXM743775) + a (2E)-3-methyl-4-[(2S,3R,4S,5R)-3,4,5-trihydroxy-5-({3-[(2S,3S)-3-hydroxybutan-2-yl]oxiran-2-yl}methyl)oxan-2-yl]but-2-enoyl-[acp] (MNXM743944) + H2O (WATER)
Mass and charge balanced.
Compounds:
- H(+) (MNXM1; mnx:PROTON), H, charge 1, SMILES [H+]
- a soluble [acyl-carrier protein] (MNXM740695; metacycM:ACP), C14H25N3O8PS*2, charge -1, SMILES [*]N[C@@H](COP(=O)([O-])OCC(C)(C)[C@@H](O)C(=O)NCCC(=O)NCCS)C([*])=O
- pseudomonate B (MNXM819109; metacycM:CPD-21448), C26H43O10, charge -1, SMILES C/C(=C\C(=O)OCCCCCCCCC(=O)[O-])C[C@@H]1OC[C@](O)(CC2OC2[C@@H](C)[C@H](C)O)[C@@H](O)[C@H]1O
- a 9-hydroxynonanoyl-[acp] (MNXM743775; metacycM:9-Hydroxynonanoyl-ACP), C23H41N3O10PS*2, charge -1, SMILES [*]N[C@@H](COP(=O)([O-])OCC(C)(C)[C@@H](O)C(=O)NCCC(=O)NCCSC(=O)CCCCCCCCO)C([*])=O
- a (2E)-3-methyl-4-[(2S,3R,4S,5R)-3,4,5-trihydroxy-5-({3-[(2S,3S)-3-hydroxybutan-2-yl]oxiran-2-yl}methyl)oxan-2-yl]but-2-enoyl-[acp] (MNXM743944; metacycM:MupW-Product), C31H51N3O15PS*2, charge -1, SMILES [*]N[C@@H](COP(=O)([O-])OCC(C)(C)[C@@H](O)C(=O)NCCC(=O)NCCSC(=O)/C=C(\C)C[C@@H]1OC[C@](O)(CC2OC2[C@@H](C)[C@H](C)O)[C@@H](O)[C@H]1O)C([*])=O
- H2O (WATER; mnx:WATER), H2O, charge 0, SMILES [H]O[H]
EC numbers: 2.3.1.M63

The same reaction in each source database:
- MetaCyc RXN-19860: a (2E)-3-methyl-4-[(2S,3R,4S,5R)-3,4,5-trihydroxy-5-({3-[(2S,3S)-3-hydroxybutan-2-yl]oxiran-2-yl}methyl)oxan-2-yl]but-2-enoyl-[acp] + a 9-hydroxynonanoyl-[acp] + H2O => pseudomonate B + 2 a soluble [acyl-carrier protein] + H+
